Organism: Candida tropicalis (strain ATCC MYA-3404 / T1) (Yeast)

Sub-pathway: chorismate from D-erythrose 4-phosphate and phosphoenolpyruvate
Step 2 of 7: Pentafunctional AROM polypeptide, gene ARO1, UniProt C5M1X2, EC 4.2.3.4, 2.5.1.19, 2.7.1.71, 4.2.1.10, 1.1.1.25
  7-phospho-2-dehydro-3-deoxy-D-arabino-heptonate = 3-dehydroquinate + phosphate [RHEA:21968]
  3-dehydroquinate = 3-dehydroshikimate + H2O [RHEA:21096]
  shikimate + NADP(+) = 3-dehydroshikimate + NADPH + H(+) [RHEA:17737]
  shikimate + ATP = 3-phosphoshikimate + ADP + H(+) [RHEA:13121]
  3-phosphoshikimate + phosphoenolpyruvate = 5-O-(1-carboxyvinyl)-3-phosphoshikimate + phosphate [RHEA:21256]
  Cofactors: Zn(2+)
  Location: Cytoplasm
  Evidence for the pathway: by sequence model
Step 3 of 7: Pentafunctional AROM polypeptide, gene ARO1, UniProt C5M1X2, EC 4.2.3.4, 2.5.1.19, 2.7.1.71, 4.2.1.10, 1.1.1.25
  7-phospho-2-dehydro-3-deoxy-D-arabino-heptonate = 3-dehydroquinate + phosphate [RHEA:21968]
  3-dehydroquinate = 3-dehydroshikimate + H2O [RHEA:21096]
  shikimate + NADP(+) = 3-dehydroshikimate + NADPH + H(+) [RHEA:17737]
  shikimate + ATP = 3-phosphoshikimate + ADP + H(+) [RHEA:13121]
  3-phosphoshikimate + phosphoenolpyruvate = 5-O-(1-carboxyvinyl)-3-phosphoshikimate + phosphate [RHEA:21256]
  Cofactors: Zn(2+)
  Location: Cytoplasm
  Function: The AROM polypeptide catalyzes 5 consecutive enzymatic reactions in prechorismate polyaromatic amino acid biosynthesis.
  Evidence for the pathway: by sequence model
Step 4 of 7: Pentafunctional AROM polypeptide, gene ARO1, UniProt C5M1X2, EC 4.2.3.4, 2.5.1.19, 2.7.1.71, 4.2.1.10, 1.1.1.25
  7-phospho-2-dehydro-3-deoxy-D-arabino-heptonate = 3-dehydroquinate + phosphate [RHEA:21968]
  3-dehydroquinate = 3-dehydroshikimate + H2O [RHEA:21096]
  shikimate + NADP(+) = 3-dehydroshikimate + NADPH + H(+) [RHEA:17737]
  shikimate + ATP = 3-phosphoshikimate + ADP + H(+) [RHEA:13121]
  3-phosphoshikimate + phosphoenolpyruvate = 5-O-(1-carboxyvinyl)-3-phosphoshikimate + phosphate [RHEA:21256]
  Cofactors: Zn(2+)
  Location: Cytoplasm
  Evidence for the pathway: by sequence model
Step 5 of 7: Pentafunctional AROM polypeptide, gene ARO1, UniProt C5M1X2, EC 4.2.3.4, 2.5.1.19, 2.7.1.71, 4.2.1.10, 1.1.1.25
  7-phospho-2-dehydro-3-deoxy-D-arabino-heptonate = 3-dehydroquinate + phosphate [RHEA:21968]
  3-dehydroquinate = 3-dehydroshikimate + H2O [RHEA:21096]
  shikimate + NADP(+) = 3-dehydroshikimate + NADPH + H(+) [RHEA:17737]
  shikimate + ATP = 3-phosphoshikimate + ADP + H(+) [RHEA:13121]
  3-phosphoshikimate + phosphoenolpyruvate = 5-O-(1-carboxyvinyl)-3-phosphoshikimate + phosphate [RHEA:21256]
  Cofactors: Zn(2+)
  Location: Cytoplasm
  Function: The AROM polypeptide catalyzes 5 consecutive enzymatic reactions in prechorismate polyaromatic amino acid biosynthesis.
  Evidence for the pathway: by sequence model
Step 6 of 7: Pentafunctional AROM polypeptide, gene ARO1, UniProt C5M1X2, EC 4.2.3.4, 2.5.1.19, 2.7.1.71, 4.2.1.10, 1.1.1.25
  7-phospho-2-dehydro-3-deoxy-D-arabino-heptonate = 3-dehydroquinate + phosphate [RHEA:21968]
  3-dehydroquinate = 3-dehydroshikimate + H2O [RHEA:21096]
  shikimate + NADP(+) = 3-dehydroshikimate + NADPH + H(+) [RHEA:17737]
  shikimate + ATP = 3-phosphoshikimate + ADP + H(+) [RHEA:13121]
  3-phosphoshikimate + phosphoenolpyruvate = 5-O-(1-carboxyvinyl)-3-phosphoshikimate + phosphate [RHEA:21256]
  Cofactors: Zn(2+)
  Location: Cytoplasm
  Function: The AROM polypeptide catalyzes 5 consecutive enzymatic reactions in prechorismate polyaromatic amino acid biosynthesis.
  Evidence for the pathway: by sequence model

Pathway: chorismate biosynthesis (metabolic intermediate biosynthesis) in Candida tropicalis (strain ATCC MYA-3404 / T1) (Yeast).
